Organism: Francisella tularensis subsp. tularensis (strain WY96-3418)

Sub-pathway: (R)-pantoate from 3-methyl-2-oxobutanoate
Step 1 of 2: 3-methyl-2-oxobutanoate hydroxymethyltransferase, gene panB (FTW_0499), UniProt A4IWW6, EC 2.1.2.11
  (6R)-5,10-methylene-5,6,7,8-tetrahydrofolate + 3-methyl-2-oxobutanoate + H2O = 2-dehydropantoate + (6S)-5,6,7,8-tetrahydrofolate [RHEA:11824]
  Cofactors: Mg(2+)
  Location: Cytoplasm
  Function: Catalyzes the reversible reaction in which hydroxymethyl group from 5,10-methylenetetrahydrofolate is transferred onto alpha-ketoisovalerate to form ketopantoate.
  Evidence for the pathway: by sequence model

Sub-pathway: beta-alanine from L-aspartate
Step 1 of 1: Aspartate 1-decarboxylase, gene panD (FTW_0497), UniProt A4IWW4, EC 4.1.1.11
  L-aspartate + H(+) = beta-alanine + CO2 [RHEA:19497]
  Cofactors: pyruvate
  Location: Cytoplasm
  Function: Catalyzes the pyruvoyl-dependent decarboxylation of aspartate to produce beta-alanine.
  Evidence for the pathway: by sequence model

Sub-pathway: (R)-pantothenate from (R)-pantoate and beta-alanine
Step 1 of 1: Pantothenate synthetase, gene panC (FTW_0498), UniProt A4IWW5, EC 6.3.2.1
  (R)-pantoate + beta-alanine + ATP = (R)-pantothenate + AMP + diphosphate + H(+) [RHEA:10912]
  Location: Cytoplasm
  Function: Catalyzes the condensation of pantoate with beta-alanine in an ATP-dependent reaction via a pantoyl-adenylate intermediate.
  Evidence for the pathway: by sequence model

Pathway: (R)-pantothenate biosynthesis (cofactor biosynthesis) in Francisella tularensis subsp. tularensis (strain WY96-3418).
